HTCA (cpd24816) in ModelSEED biochemistry

formula C10H11O8, charge -3, mass 262.0; SMILES O=C([O-])CCC(C(=O)[O-])C(CCC(=O)[O-])C(=O)O; InChIKey NSJWQIUVVRTURP-UHFFFAOYSA-K

Synonyms: hexane-1,3,4,6-tetracarboxylate

MetaCyc CPD-7642

Consumed in:
- H2O + HTCA => 3 H+ + hexane-6-ol-1,3,4,6-tetracarboxylate (rxn24626)
- HTCA + 4-[N-gamma-L-glutamyl-gamma-L-glutamyl-)-p-(beta-aminoethyl)phenoxy-methyl]-2-(aminomethyl)furan <=> H2O + Methanofurans (rxn24634)